Diagrammatic representation of the biosynthetic pathway of BCAAs of S
Diversification of Transcriptional Regulation Determines Subfunctionalization of Paralogous Branched Chain Aminotransferases in the Yeast Saccharomyces cerevisiae. James González, et al. Genetics. 2017 Nov;207(3):975-991. PMC5676234, Figure 1

Diagrammatic representation of the biosynthetic pathway of BCAAs of S. cerevisiae. The proteins that participate in the pathway are Leu4/Leu9 (α-IPMSs, which constitute the leucine-sensitive α-IPM biosynthetic pathway), Oac1 (mitochondrial inner membrane transporter), Leu1 (isopropyl malate isomerase), Leu2 (β-IPM dehydrogenase), Bat1 (mitochondrial BCAT), Bat2 (cytoplasmic BCAT), threonine deaminase (Ilv1), acetolactate synthase (Ilv2), acetohydroxiacid reductoisomerase (Ilv5), dihydroxiacid dehydratase (Ilv3), α-ketoisocaproate (KIC), β-IPM, α-IPM, pyruvate (PYR), acetolactate (AL), α.β-dehydroxyisovalerate (DHIV), α-ketoisovalerate (KIV), α-ketobutanoate (KB), α-keto-2-hydroxybutyrate (AHB), dihydroxymetylvalerate (DHMV), α-ketomethylvalerate (KMV), threonine (THR). Dotted lines represent negative allosteric feedback loops. Filled circles represent presumed transporters. The expression of the genes (LEU4, ILV2, ILV5, LEU1, LEU2, BAT1, and GDH1) proceeded by an arrow are positively regulated by Leu3 (green arrow depicts transcriptional activation). The leucine-sensitive α-IPM pathway is depicted with a purple arrow, while the arrows pertaining the leucine resistant pathway are shaded in blue.

Text mining of the figure suggests these Homo sapiens genes: CD7, PRRC2A, THRA, CD5, DDX39B, THRB
